A glycan

Properties
* Mass: 2265.1
* Composition: (Gal)1 (GalNAc)1 (GlcNAc)4 (Man)3 (Neu5Ac)2

This glycan is (Gal)1 (GalNAc)1 (GlcNAc)4 (Man)3 (Neu5Ac)2.
KEGG glycan G03907

Cross-references
* CCSD
* GlyTouCan: G84167AV
* JCGGDB: JCGG-STR010546
